Citrate cycle (TCA cycle) in Synechocystis sp. PCC 6803
Subsystem of iJN678, a genome-scale metabolic model of Synechocystis sp. PCC 6803. It holds 6 reactions and 7 genes.

- Fumarate + H2O ⇌ L-Malate in the cytosol. Fumarase (EC 4.2.1.2), encoded by fumC.
- L-Malate + NAD+ ⇌ H+ + NADH + Oxaloacetate in the cytosol. Malate dehydrogenase (EC 1.1.1.37, 1.1.1.299), encoded by citH.
- Acetyl-CoA + H2O + Oxaloacetate → Citrate + CoA + H+ in the cytosol. Citrate synthase (EC 2.3.3.16, 2.3.3.1, 2.3.3.3), encoded by gltA.
- Citrate ⇌ Isocitrate in the cytosol. Aconitate hydratase (EC 4.2.1.3), encoded by slr0665.
- Isocitrate + NADP+ → 2-Oxoglutarate + CO2 + NADPH in the cytosol. Isocitrate dehydrogenase (NADP) (EC 1.1.1.42), encoded by icd.
- ATP + CoA + Succinate ⇌ ADP + Phosphate + Succinyl-CoA in the cytosol. Succinyl-CoA synthetase (ADP-forming) (EC 6.2.1.5), encoded by sucC and sucD.

Genes: slr0665, gltA, fumC, icd, citH, sucC, sucD